Type: protein
Organism: Homo sapiens

Targets:
[this protein] up-regulates Postsynaptic density assembly (phenotype) (indirect). PMID 26356309
[this protein] up-regulates the activity of DLG4 by binding. PMID 26356309

Regulator: ANKS1B
Identifier: Q7Z6G8
Protein name: Ankyrin repeat and sterile alpha motif domain-containing protein 1B